SDSL (serine dehydratase-like)
Signalling relations curated in SPIKE. Organism: Homo sapiens.

- Interacts with: TUBGCP4 (Y2H) [PMID 16189514]; SDSL (Y2H) [PMID 16189514]; SDSL (Y2H) [PMID 16189514]